(8R,9Z,12Z)-8-hydroperoxyoctadeca-9,12-dienoate hydroxymutase [(7S,8S,9Z,12Z)-7,8-dihydroxyoctadeca-9,12-dienoate-forming]
KEGG reaction R07062

## Equation
8(R)-HPODE <=> (7S,8S)-DiHODE

## Compounds
(7S,8S)-DiHODE (C07354, C18H32O4)
8(R)-HPODE (C14831, C18H32O4)

## Substrate-product pairs
(7S,8S)-DiHODE / 8(R)-HPODE (RC01737)

## Pathways
Linoleic acid metabolism (map00591)

## Enzymes
9,12-octadecadienoate 8-hydroperoxide 8S-isomerase (EC 5.4.4.6)

## Orthologs
linoleate 8R-lipoxygenase / 9,12-octadecadienoate 8-hydroperoxide 8S-isomerase (LDS, K17864)

## Comment
sequential reaction (see R07061)

## Cross-references
RHEA: 25402
